Pathway: 2-deoxy-D-ribose 1-phosphate degradation
Organism: Pseudothermotoga lettingae (strain ATCC BAA-301 / DSM 14385 / NBRC 107922 / TMO) (Thermotoga lettingae)

Class: Carbohydrate degradation

Sub-pathway: D-glyceraldehyde 3-phosphate and acetaldehyde from 2-deoxy-alpha-D-ribose 1-phosphate
Step 1 of 2: Phosphopentomutase, gene deoB (Tlet_1089), UniProt A8F670, EC 5.4.2.7
  2-deoxy-alpha-D-ribose 1-phosphate = 2-deoxy-D-ribose 5-phosphate [RHEA:27658]
  alpha-D-ribose 1-phosphate = D-ribose 5-phosphate [RHEA:18793]
  Cofactors: Mn(2+)
  Location: Cytoplasm
  Evidence for the pathway: by sequence model
